Activation of the PKA pathway in the presence of glucose by different essential nutrients through multiple transceptors
Nutrient sensing and signaling in the yeast Saccharomyces cerevisiae. Michaela Conrad, et al. FEMS Microbiol Rev. 2014 Mar;38(2):254-299. PMC4238866, F9

Activation of the PKA pathway in the presence of glucose by different essential nutrients through multiple transceptors. Glucose-fermenting cells of Saccharomyces cerevisiae that are starved for another essential nutrient, like nitrogen or phosphate, enter stationary phase and develop a low-PKA phenotype, that is, accumulation of trehalose and glycogen, acquirement of high stress tolerance, and downregulation of stress-responsive genes. Re-addition of nitrogen or phosphate triggers rapid activation of PKA targets, which is not mediated by cAMP as a second messenger. The nutrient sensors or ‘transceptors’ involved are specific transporters that were induced in the starvation period and that act as nutrient receptors for activation of the PKA pathway. Gap1 senses amino acids, Mep2 senses ammonium, and Pho84 senses phosphate in appropriately starved cells. The presence of glucose is essential for nutrient transceptor activation. It can be detected either by the GPCR (Gpr1-Gpa2) system for extracellular glucose sensing or by the Ras system, which is activated by intracellular glucose catabolism. Metabolic reactions are depicted by dotted arrows; regulatory and signaling interactions by full arrows.

Possible Homo sapiens genes, matched automatically to the figure's text: TPK1
